EC 1.1.1.34: hydroxymethylglutaryl-CoA reductase (NADPH) (BRENDA) (part 7 of 9)

Protein in Hordeum vulgare: studied in [Campos 2014]
Natural substrates and products in Hordeum vulgare: (R)-mevalonate + CoA + 2 NADP+ <=> (S)-3-hydroxy-3-methylglutaryl-CoA + 2 NADPH + 2 H+ [Campos 2014]; (S)-3-hydroxy-3-methylglutaryl-CoA + 2 NADPH + 2 H+ <=> (R)-mevalonate + CoA + 2 NADP+ [Campos 2014]
Substrates and products in Hordeum vulgare: assay method development: the eukaryotic enzyme HMGR catalyzes the stereospecific NADPH-dependent reductive deacylation of (3S)-HMG-CoA to (3R)-mevalonic acid. The HMGR assay reaction product is subsequently converted to mevalonolactone by heating in acid medium. The heat treatment also hydrolyses (S)-3-hydroxy-3-methylglutaryl-CoA to free hydroxy-3-methylglutaric acid and CoASH, analysis by TLC [Campos 2014]
Cofactors in Hordeum vulgare: NADP+ [Campos 2014]; NADPH [Campos 2014]
Metals and ions in Hordeum vulgare: Ca2+ (activates) [Campos 2014]
Activators (+) in Hordeum vulgare: DTT [Campos 2014]
Function in Hordeum vulgare: evolution (not only the sequence of the catalytic domain of enzyme HMGR but also its quaternary structure is conserved in high eukaryotes. HMGR is encoded by a multigene family) [Campos 2014]; metabolism (HMG-CoA reductase (HMGR) catalyzes the first committed step of the mevalonate pathway for isoprenoid biosynthesis, consisting in the NADPH-mediated reductive deacylation of HMG-CoA to mevalonic acid. The enzyme exerts a key regulatory role on the flux of the mevalonate pathway in all eukaryotes) [Campos 2014]; physiological function (in plants, the enzyme is critical not only for normal growth and development but also for the adaptation to diverse challenging conditions. Plant HMGR is controlled at transcriptional and posttranslational levels in response to many developmental and environmental signals such as phytohormones, calcium, calmodulin, light, wounding, elicitor treatment, and pathogen attack. Protein degradation, inhibition, or activation by calcium, and phosphorylation at a conserved site of the catalytic domain are mechanisms by which plant HMGR is posttranslationally modulated) [Campos 2014]
Localisation in Hordeum vulgare: endoplasmic reticulum membrane [Campos 2014]
Source tissue in Hordeum vulgare: seedling [Campos 2014]
Post-translational modification in Hordeum vulgare: protein degradation, inhibition, or activation by calcium, and phosphorylation at a conserved site of the catalytic domain are mechanisms by which plant enzyme HMGR is posttranslationally modulated [Campos 2014]; phosphoprotein (phosphorylation at a conserved site of the catalytic domain of enzyme HMGR) [Campos 2014]
Subunits in Hordeum vulgare: x * 63000-70000 [Campos 2014]
pH optimum in Hordeum vulgare: 7.2 (assay at) [Campos 2014]
Temperature optimum in Hordeum vulgare: 37 °C (assay at) [Campos 2014]
Oxidation stability in Hordeum vulgare: the catalytic activity of plant HMGR depends on free thiol groups and a reducing agent is used to protect their reduced state. DTT is better than 2-mercaptoethanol or glutathione for this purpose [Campos 2014]
Names used in Hordeum vulgare: 3-hydroxy-3-methylglutaryl CoA reductase [Campos 2014]; HMGR [Campos 2014]

Protein in Medicago sativa / Salvia miltiorrhiza: studied in [Campos 2014]
Natural substrates and products in Medicago sativa / Salvia miltiorrhiza: (R)-mevalonate + CoA + 2 NADP+ <=> (S)-3-hydroxy-3-methylglutaryl-CoA + 2 NADPH + 2 H+ [Campos 2014]; (S)-3-hydroxy-3-methylglutaryl-CoA + 2 NADPH + 2 H+ <=> (R)-mevalonate + CoA + 2 NADP+ [Campos 2014]
Substrates and products in Medicago sativa / Salvia miltiorrhiza: assay method development: the eukaryotic enzyme HMGR catalyzes the stereospecific NADPH-dependent reductive deacylation of (3S)-HMG-CoA to (3R)-mevalonic acid. The HMGR assay reaction product is subsequently converted to mevalonolactone by heating in acid medium. The heat treatment also hydrolyses (S)-3-hydroxy-3-methylglutaryl-CoA to free hydroxy-3-methylglutaric acid and CoASH, analysis by TLC [Campos 2014]
Cofactors in Medicago sativa / Salvia miltiorrhiza: NADP+ [Campos 2014]; NADPH [Campos 2014]
Metals and ions in Medicago sativa / Salvia miltiorrhiza: Ca2+ (activates) [Campos 2014]
Activators (+) in Medicago sativa / Salvia miltiorrhiza: DTT [Campos 2014]
Function in Medicago sativa / Salvia miltiorrhiza: evolution (not only the sequence of the catalytic domain of enzyme HMGR but also its quaternary structure is conserved in high eukaryotes. HMGR is encoded by a multigene family) [Campos 2014]; metabolism (HMG-CoA reductase (HMGR) catalyzes the first committed step of the mevalonate pathway for isoprenoid biosynthesis, consisting in the NADPH-mediated reductive deacylation of HMG-CoA to mevalonic acid. The enzyme exerts a key regulatory role on the flux of the mevalonate pathway in all eukaryotes) [Campos 2014]; physiological function (in plants, the enzyme is critical not only for normal growth and development but also for the adaptation to diverse challenging conditions. Plant HMGR is controlled at transcriptional and posttranslational levels in response to many developmental and environmental signals such as phytohormones, calcium, calmodulin, light, wounding, elicitor treatment, and pathogen attack. Protein degradation, inhibition, or activation by calcium, and phosphorylation at a conserved site of the catalytic domain are mechanisms by which plant HMGR is posttranslationally modulated) [Campos 2014]
Localisation in Medicago sativa / Salvia miltiorrhiza: endoplasmic reticulum membrane [Campos 2014]
Source tissue in Medicago sativa / Salvia miltiorrhiza: hairy root [Campos 2014]
Post-translational modification in Medicago sativa / Salvia miltiorrhiza: protein degradation, inhibition, or activation by calcium, and phosphorylation at a conserved site of the catalytic domain are mechanisms by which plant enzyme HMGR is posttranslationally modulated [Campos 2014]; phosphoprotein (phosphorylation at a conserved site of the catalytic domain of enzyme HMGR) [Campos 2014]
Subunits in Medicago sativa / Salvia miltiorrhiza: x * 63000-70000 [Campos 2014]
pH optimum in Medicago sativa / Salvia miltiorrhiza: 7.2 (assay at) [Campos 2014]
Temperature optimum in Medicago sativa / Salvia miltiorrhiza: 37 °C (assay at) [Campos 2014]
Oxidation stability in Medicago sativa / Salvia miltiorrhiza: the catalytic activity of plant HMGR depends on free thiol groups and a reducing agent is used to protect their reduced state. DTT is better than 2-mercaptoethanol or glutathione for this purpose [Campos 2014]
Names used in Medicago sativa / Salvia miltiorrhiza: 3-hydroxy-3-methylglutaryl CoA reductase [Campos 2014]; HMGR [Campos 2014]

Protein in Raphanus sativus: studied in [Campos 2014]
Natural substrates and products in Raphanus sativus: (R)-mevalonate + CoA + 2 NADP+ <=> (S)-3-hydroxy-3-methylglutaryl-CoA + 2 NADPH + 2 H+ [Campos 2014]; (S)-3-hydroxy-3-methylglutaryl-CoA + 2 NADPH + 2 H+ <=> (R)-mevalonate + CoA + 2 NADP+ [Campos 2014]
Substrates and products in Raphanus sativus: assay method development: the eukaryotic enzyme HMGR catalyzes the stereospecific NADPH-dependent reductive deacylation of (3S)-HMG-CoA to (3R)-mevalonic acid. The HMGR assay reaction product is subsequently converted to mevalonolactone by heating in acid medium. The heat treatment also hydrolyses (S)-3-hydroxy-3-methylglutaryl-CoA to free hydroxy-3-methylglutaric acid and CoASH, analysis by TLC [Campos 2014]
Cofactors in Raphanus sativus: NADP+ [Campos 2014]; NADPH [Campos 2014]
Metals and ions in Raphanus sativus: Ca2+ (activates) [Campos 2014]
Activators (+) in Raphanus sativus: DTT [Campos 2014]
Function in Raphanus sativus: evolution (not only the sequence of the catalytic domain of enzyme HMGR but also its quaternary structure is conserved in high eukaryotes. HMGR is encoded by a multigene family) [Campos 2014]; metabolism (HMG-CoA reductase (HMGR) catalyzes the first committed step of the mevalonate pathway for isoprenoid biosynthesis, consisting in the NADPH-mediated reductive deacylation of HMG-CoA to mevalonic acid. The enzyme exerts a key regulatory role on the flux of the mevalonate pathway in all eukaryotes) [Campos 2014]; physiological function (in plants, the enzyme is critical not only for normal growth and development but also for the adaptation to diverse challenging conditions. Plant HMGR is controlled at transcriptional and posttranslational levels in response to many developmental and environmental signals such as phytohormones, calcium, calmodulin, light, wounding, elicitor treatment, and pathogen attack. Protein degradation, inhibition, or activation by calcium, and phosphorylation at a conserved site of the catalytic domain are mechanisms by which plant HMGR is posttranslationally modulated) [Campos 2014]
Localisation in Raphanus sativus: endoplasmic reticulum membrane [Campos 2014]
Source tissue in Raphanus sativus: seedling [Campos 2014]
Post-translational modification in Raphanus sativus: protein degradation, inhibition, or activation by calcium, and phosphorylation at a conserved site of the catalytic domain are mechanisms by which plant enzyme HMGR is posttranslationally modulated [Campos 2014]; phosphoprotein (phosphorylation at a conserved site of the catalytic domain of enzyme HMGR) [Campos 2014]
Subunits in Raphanus sativus: x * 63000-70000 [Campos 2014]
pH optimum in Raphanus sativus: 7.3-7.5 [Campos 2014]
Temperature optimum in Raphanus sativus: 37 °C (assay at) [Campos 2014]
Oxidation stability in Raphanus sativus: the catalytic activity of plant HMGR depends on free thiol groups and a reducing agent is used to protect their reduced state. DTT is better than 2-mercaptoethanol or glutathione for this purpose [Campos 2014]
Names used in Raphanus sativus: 3-hydroxy-3-methylglutaryl CoA reductase [Campos 2014]; HMGR [Campos 2014]

Protein in Solanum virginianum: studied in [Campos 2014]
Natural substrates and products in Solanum virginianum: (R)-mevalonate + CoA + 2 NADP+ <=> (S)-3-hydroxy-3-methylglutaryl-CoA + 2 NADPH + 2 H+ [Campos 2014]; (S)-3-hydroxy-3-methylglutaryl-CoA + 2 NADPH + 2 H+ <=> (R)-mevalonate + CoA + 2 NADP+ [Campos 2014]
Substrates and products in Solanum virginianum: assay method development: the eukaryotic enzyme HMGR catalyzes the stereospecific NADPH-dependent reductive deacylation of (3S)-HMG-CoA to (3R)-mevalonic acid. The HMGR assay reaction product is subsequently converted to mevalonolactone by heating in acid medium. The heat treatment also hydrolyses (S)-3-hydroxy-3-methylglutaryl-CoA to free hydroxy-3-methylglutaric acid and CoASH, analysis by TLC [Campos 2014]
Cofactors in Solanum virginianum: NADP+ [Campos 2014]; NADPH [Campos 2014]
Metals and ions in Solanum virginianum: Ca2+ (activates) [Campos 2014]
Activators (+) in Solanum virginianum: DTT [Campos 2014]
Function in Solanum virginianum: evolution (not only the sequence of the catalytic domain of enzyme HMGR but also its quaternary structure is conserved in high eukaryotes. HMGR is encoded by a multigene family) [Campos 2014]; metabolism (HMG-CoA reductase (HMGR) catalyzes the first committed step of the mevalonate pathway for isoprenoid biosynthesis, consisting in the NADPH-mediated reductive deacylation of HMG-CoA to mevalonic acid. The enzyme exerts a key regulatory role on the flux of the mevalonate pathway in all eukaryotes) [Campos 2014]; physiological function (in plants, the enzyme is critical not only for normal growth and development but also for the adaptation to diverse challenging conditions. Plant HMGR is controlled at transcriptional and posttranslational levels in response to many developmental and environmental signals such as phytohormones, calcium, calmodulin, light, wounding, elicitor treatment, and pathogen attack. Protein degradation, inhibition, or activation by calcium, and phosphorylation at a conserved site of the catalytic domain are mechanisms by which plant HMGR is posttranslationally modulated) [Campos 2014]
Localisation in Solanum virginianum: endoplasmic reticulum membrane [Campos 2014]
Source tissue in Solanum virginianum: cell suspension culture [Campos 2014]
Post-translational modification in Solanum virginianum: protein degradation, inhibition, or activation by calcium, and phosphorylation at a conserved site of the catalytic domain are mechanisms by which plant enzyme HMGR is posttranslationally modulated [Campos 2014]; phosphoprotein (phosphorylation at a conserved site of the catalytic domain of enzyme HMGR) [Campos 2014]
Subunits in Solanum virginianum: x * 63000-70000 [Campos 2014]
pH optimum in Solanum virginianum: 7.2 (assay at) [Campos 2014]
Temperature optimum in Solanum virginianum: 37 °C (assay at) [Campos 2014]
Oxidation stability in Solanum virginianum: the catalytic activity of plant HMGR depends on free thiol groups and a reducing agent is used to protect their reduced state. DTT is better than 2-mercaptoethanol or glutathione for this purpose [Campos 2014]
Names used in Solanum virginianum: 3-hydroxy-3-methylglutaryl CoA reductase [Campos 2014]; HMGR [Campos 2014]

Protein in Taraxacum brevicorniculatum: studied in [Campos 2014]
Natural substrates and products in Taraxacum brevicorniculatum: (R)-mevalonate + CoA + 2 NADP+ <=> (S)-3-hydroxy-3-methylglutaryl-CoA + 2 NADPH + 2 H+ [Campos 2014]; (S)-3-hydroxy-3-methylglutaryl-CoA + 2 NADPH + 2 H+ <=> (R)-mevalonate + CoA + 2 NADP+ [Campos 2014]
Substrates and products in Taraxacum brevicorniculatum: assay method development: the eukaryotic enzyme HMGR catalyzes the stereospecific NADPH-dependent reductive deacylation of (3S)-HMG-CoA to (3R)-mevalonic acid. The HMGR assay reaction product is subsequently converted to mevalonolactone by heating in acid medium. The heat treatment also hydrolyses (S)-3-hydroxy-3-methylglutaryl-CoA to free hydroxy-3-methylglutaric acid and CoASH, analysis by TLC [Campos 2014]
Cofactors in Taraxacum brevicorniculatum: NADP+ [Campos 2014]; NADPH [Campos 2014]
Metals and ions in Taraxacum brevicorniculatum: Ca2+ (activates) [Campos 2014]
Activators (+) in Taraxacum brevicorniculatum: DTT [Campos 2014]
Function in Taraxacum brevicorniculatum: evolution (not only the sequence of the catalytic domain of enzyme HMGR but also its quaternary structure is conserved in high eukaryotes. HMGR is encoded by a multigene family) [Campos 2014]; metabolism (HMG-CoA reductase (HMGR) catalyzes the first committed step of the mevalonate pathway for isoprenoid biosynthesis, consisting in the NADPH-mediated reductive deacylation of HMG-CoA to mevalonic acid. The enzyme exerts a key regulatory role on the flux of the mevalonate pathway in all eukaryotes) [Campos 2014]; physiological function (in plants, the enzyme is critical not only for normal growth and development but also for the adaptation to diverse challenging conditions. Plant HMGR is controlled at transcriptional and posttranslational levels in response to many developmental and environmental signals such as phytohormones, calcium, calmodulin, light, wounding, elicitor treatment, and pathogen attack. Protein degradation, inhibition, or activation by calcium, and phosphorylation at a conserved site of the catalytic domain are mechanisms by which plant HMGR is posttranslationally modulated) [Campos 2014]
Localisation in Taraxacum brevicorniculatum: endoplasmic reticulum membrane [Campos 2014]
Source tissue in Taraxacum brevicorniculatum: latex [Campos 2014]
Post-translational modification in Taraxacum brevicorniculatum: protein degradation, inhibition, or activation by calcium, and phosphorylation at a conserved site of the catalytic domain are mechanisms by which plant enzyme HMGR is posttranslationally modulated [Campos 2014]; phosphoprotein (phosphorylation at a conserved site of the catalytic domain of enzyme HMGR) [Campos 2014]
Subunits in Taraxacum brevicorniculatum: x * 63000-70000 [Campos 2014]
pH optimum in Taraxacum brevicorniculatum: 7.2 (assay at) [Campos 2014]
Temperature optimum in Taraxacum brevicorniculatum: 37 °C (assay at) [Campos 2014]
Oxidation stability in Taraxacum brevicorniculatum: the catalytic activity of plant HMGR depends on free thiol groups and a reducing agent is used to protect their reduced state. DTT is better than 2-mercaptoethanol or glutathione for this purpose [Campos 2014]
Names used in Taraxacum brevicorniculatum: 3-hydroxy-3-methylglutaryl CoA reductase [Campos 2014]; HMGR [Campos 2014]

Protein in Zea mays: studied in [Campos 2014]
Natural substrates and products in Zea mays: (R)-mevalonate + CoA + 2 NADP+ <=> (S)-3-hydroxy-3-methylglutaryl-CoA + 2 NADPH + 2 H+ [Campos 2014]; (S)-3-hydroxy-3-methylglutaryl-CoA + 2 NADPH + 2 H+ <=> (R)-mevalonate + CoA + 2 NADP+ [Campos 2014]
Substrates and products in Zea mays: assay method development: the eukaryotic enzyme HMGR catalyzes the stereospecific NADPH-dependent reductive deacylation of (3S)-HMG-CoA to (3R)-mevalonic acid. The HMGR assay reaction product is subsequently converted to mevalonolactone by heating in acid medium. The heat treatment also hydrolyses (S)-3-hydroxy-3-methylglutaryl-CoA to free hydroxy-3-methylglutaric acid and CoASH, analysis by TLC [Campos 2014]
Cofactors in Zea mays: NADP+ [Campos 2014]; NADPH [Campos 2014]
Metals and ions in Zea mays: Ca2+ (activates) [Campos 2014]
Activators (+) in Zea mays: DTT [Campos 2014]
Function in Zea mays: evolution (not only the sequence of the catalytic domain of enzyme HMGR but also its quaternary structure is conserved in high eukaryotes. HMGR is encoded by a multigene family) [Campos 2014]; metabolism (HMG-CoA reductase (HMGR) catalyzes the first committed step of the mevalonate pathway for isoprenoid biosynthesis, consisting in the NADPH-mediated reductive deacylation of HMG-CoA to mevalonic acid. The enzyme exerts a key regulatory role on the flux of the mevalonate pathway in all eukaryotes) [Campos 2014]; physiological function (in plants, the enzyme is critical not only for normal growth and development but also for the adaptation to diverse challenging conditions. Plant HMGR is controlled at transcriptional and posttranslational levels in response to many developmental and environmental signals such as phytohormones, calcium, calmodulin, light, wounding, elicitor treatment, and pathogen attack. Protein degradation, inhibition, or activation by calcium, and phosphorylation at a conserved site of the catalytic domain are mechanisms by which plant HMGR is posttranslationally modulated) [Campos 2014]
Localisation in Zea mays: endoplasmic reticulum membrane [Campos 2014]
Source tissue in Zea mays: seedling (etiolated) [Campos 2014]
Post-translational modification in Zea mays: protein degradation, inhibition, or activation by calcium, and phosphorylation at a conserved site of the catalytic domain are mechanisms by which plant enzyme HMGR is posttranslationally modulated [Campos 2014]; phosphoprotein (phosphorylation at a conserved site of the catalytic domain of enzyme HMGR) [Campos 2014]
Subunits in Zea mays: x * 63000-70000 [Campos 2014]
pH optimum in Zea mays: 7.2 (assay at) [Campos 2014]
Temperature optimum in Zea mays: 37 °C (assay at) [Campos 2014]
Oxidation stability in Zea mays: the catalytic activity of plant HMGR depends on free thiol groups and a reducing agent is used to protect their reduced state. DTT is better than 2-mercaptoethanol or glutathione for this purpose [Campos 2014]
Names used in Zea mays: 3-hydroxy-3-methylglutaryl CoA reductase [Campos 2014]; HMGR [Campos 2014]

Protein in Ginkgo biloba: A0A385FV32, A0A3S8X7U0 [Rao 2019]
Natural substrates and products in Ginkgo biloba: (S)-3-hydroxy-3-methylglutaryl-CoA + 2 NADPH + 2 H+ -> (R)-mevalonate + CoA + 2 NADP+ [Rao 2019]
Expression in Ginkgo biloba: down-regulated (the expression level of isoform HMGR3 is considerably downregulated under dark treatment, that is, 8% of the control at 24 h after treatment) [Rao 2019]; down-regulated (the isoform HMGR2 expression is substantially depressed under dark treatment and is 90% lower than that of the control at 8 h after treatment. Methyl jasmonate treatment causes the continuous downregulation of isoform HMGR2 transcription level at 5% that of the control at 4 days after treatment. The expression level of isoform HMGR2 is downregulated in response to abscisic acid treatment, yielding a value 90% lower than that of the control at 5 days after treatment) [Rao 2019]; up-regulated (at 8 h after cold treatment, the transcription level of isoform HMGR3 sharply increases to a peak value that is 4.5fold that of the control. Isoform HMGR3 expression reaches the maximum value, which is 1.67fold that of the control at 4 days after treatment with methyl jasmonate. Abscisic acid treatment shows similarly increasing values until a moderate peak at 2 days after treatment. Salicylic acid and ethanol treatments distinctly upregulated the expression of isoform HMGR3 with the peak appearing at 5 days after treatment. The former increases the expression by 3.74fold and the latter by 34.6fold compared with that of the control) [Rao 2019]; up-regulated (under cold treatment, the isoform HMGR2 expression is enhanced by 6.6fold compared with that of the control, and reaches the highest level at 48 h. Under salicylic acid treatment, the expression level of isoform HMGR2 initially decreases first and then increases, and the value is 80% higher than that of the control at 3 days after treatment. Ethanol treatment induces the transcript of isoform HMGR2, which continually increases and reaches the highest expression value at 978% higher than that of the control at 4 days after treatment) [Rao 2019]
Source tissue in Ginkgo biloba: cone [Rao 2019]; cone (strong expression of isoform HMGR2 in female strobili, lowest expression of isoform HMGR2 in male strobili) [Rao 2019]; leaf (strong expression of isoform HMGR2 in leaves) [Rao 2019]; leaf (strongest expression of isoform HMGR3 in leaves) [Rao 2019]; root [Rao 2019]; root (lowest expression of isoform HMGR3) [Rao 2019]; stem [Rao 2019]
Subunits in Ginkgo biloba: x * 61500, isoform HMGR3, calculated from amino acid sequence [Rao 2019]; x * 61700, isoform HMGR2, calculated from amino acid sequence [Rao 2019]
pI in Ginkgo biloba: 6.9 (isoform HMGR3, calculated from amino acid sequence) [Rao 2019]; 8.2 (isoform HMGR2, calculated from amino acid sequence) [Rao 2019]
Cloning in Ginkgo biloba: expressed in Saccharomyces cerevisiae strain YSC5023 [Rao 2019]
Names used in Ginkgo biloba: 3-hydroxy-3-methylglutaryl-coenzyme A reductase [Rao 2019]; HMGR2 (isoform) [Rao 2019]; HMGR3 (isoform) [Rao 2019]

Protein in Hortaea werneckii: salt-tolerant black yeast, strain MZKI B736, isozymes Hmg1 and Hmg2 [Vaupotic 2007]; MZKI B736 [Vaupotic 2008]
Natural substrates and products in Hortaea werneckii: D-3-hydroxy-3-methylglutaryl-CoA + 2 NADPH + 2 H+ <=> (R)-mevalonate + CoA + 2 NADP+ [Vaupotic 2007]; ubiquitination and proteasomal degradation of microsomal, but not mitochondrial, HMGR isozymes depends on environmental salinity, overview [Vaupotic 2007]; D-3-hydroxy-3-methylglutaryl-CoA + NADPH -> mevalonate + CoA + NADP+ [Vaupotic 2008]
Cofactors in Hortaea werneckii: NADP+ [Vaupotic 2007]; NADPH [Vaupotic 2007]
Metals and ions in Hortaea werneckii: NaCl (specific HMGR activity is responsive to changes in NaCl concentrations. Minimal activity under optimal conditions and an increase in HMGR activities and protein levels under hyposaline and hypersaline conditions. HMGR activity is crucial for halotolerance as well as for the changes in protein prenylation in response to changing salinity) [Vaupotic 2008]
Activators (+) in Hortaea werneckii: the activity of microsomal isoyzme Hmg2 is highest under hypo-saline and extremely hyper-saline conditions, and down-regulated under optimal growth conditions [Vaupotic 2007]
Inhibitors (-) in Hortaea werneckii: the activity of microsomal isoyzme Hmg2 is highest under hypo-saline and extremely hyper-saline conditions, and down-regulated under optimal growth conditions [Vaupotic 2007]; lovastatin (no effect of lovastatin on the growth curve of Hortaea werneckii in salt-free media, whereas remarkably reduced growth in the otherwise physiologically optimal medium containing 17% NaCl, an effect even more pronounced in hypersaline medium containing 25% NaCl. Inhibition of HMGR in vivo by lovastatin impairs the halotolerant character) [Vaupotic 2008]
Localisation in Hortaea werneckii: endoplasmic reticulum (isozyme Hmg2) [Vaupotic 2007]; microsome [Vaupotic 2007]; mitochondrion (isozyme Hmg1) [Vaupotic 2007]
Source tissue in Hortaea werneckii: the activity of microsomal isoyzme Hmg2 is highest under hypo-saline and extremely hyper-saline conditions, and down-regulated under optimal growth conditions, while the activity of the truncated mitochondrial Hmg1 is constant under different growth conditions [Vaupotic 2007]
Post-translational modification in Hortaea werneckii: ubiquitination and proteasomal degradation of microsomal, but not mitochondrial, HMGR isozymes depends on environmental salinity, overview [Vaupotic 2007]
Purification in Hortaea werneckii: isozymes Hmg1 and Hmg2 partially by subcellular fractionation [Vaupotic 2007]
Names used in Hortaea werneckii: HMGR [Vaupotic 2007, Vaupotic 2008]; microsomal HMG-CoA reductase [Vaupotic 2007]; HMG-CoA reductase [Vaupotic 2008]

Protein in Alisma plantago-aquatica subsp. orientale: HMGR (F1DTB9) [Gu 2015]
Natural substrates and products in Alisma plantago-aquatica subsp. orientale: (R)-mevalonate + CoA + 2 NADP+ <=> (S)-3-hydroxy-3-methylglutaryl-CoA + 2 NADPH + 2 H+ [Gu 2015]; the enzyme is involved in the synthesis of the protostane triterpene Alisol B 23-acetate [Gu 2015]
Cofactors in Alisma plantago-aquatica subsp. orientale: NADP+ [Gu 2015]; NADPH [Gu 2015]
Inhibitors (-) in Alisma plantago-aquatica subsp. orientale: Alisol B 23-actetate [Gu 2015]
Function in Alisma plantago-aquatica subsp. orientale: metabolism (the enzyme a key enzyme in the synthetic pathway of protostane triterpenes, including Alisol B 23-acetate and its derivatives) [Gu 2015]
Subunits in Alisma plantago-aquatica subsp. orientale: x * 64600, about, sequence calculation, x * 66500, recombinant enzyme, SDS-PAGE [Gu 2015]; tertiary structure modelling, overview [Gu 2015]
Molecular weight in Alisma plantago-aquatica subsp. orientale: 64600 Da [Gu 2015]; 66500 Da [Gu 2015]
pH optimum in Alisma plantago-aquatica subsp. orientale: 7.2 (assay at, reverse reaction) [Gu 2015]
Temperature optimum in Alisma plantago-aquatica subsp. orientale: 30 °C (assay at, reverse reaction) [Gu 2015]
pI in Alisma plantago-aquatica subsp. orientale: 7.87 (sequence calculation) [Gu 2015]
Cloning in Alisma plantago-aquatica subsp. orientale: gene HMGR, DNA and amino acid sequence determination and analysis, sequence comparisons and phylogenetic analysis and tree, recombinant expression in Escherichia coli strain BL21(DE3) Rosetta, quantitative realtime-PCR enzyme expression analysis [Gu 2015]
Purification in Alisma plantago-aquatica subsp. orientale: recombinant solubilized enzyme from Escherichia coli strain BL21(DE3) Rosetta by nickel affinity chromatography and dialysis [Gu 2015]
Renaturation in Alisma plantago-aquatica subsp. orientale: recombinant enzyme from inclusion bodies after expression in Escherichia coli strain BL21(DE3) Rosetta [Gu 2015]
Names used in Alisma plantago-aquatica subsp. orientale: 3-hydroxy-3-methylglutaryl-CoA reductase [Gu 2015]; HMGR [Gu 2015]

Protein in Litchi chinensis: genes LcHMG1 and LcHMG2 [Rui 2012]
Natural substrates and products in Litchi chinensis: (S)-3-hydroxy-3-methylglutaryl-CoA + 2 NADPH + 2 H+ -> (R)-mevalonate + CoA + 2 NADP+ [Rui 2012]
Cofactors in Litchi chinensis: NADPH [Rui 2012]
Function in Litchi chinensis: metabolism (3-hydroxy-3-methylglutaryl CoA reductase catalyzes the first committed step in the mevalonic acid (MVA) pathway for the biosynthesis of isoprenoids) [Rui 2012]; physiological function (HMG1 is highly associated with the cell division during the early stage of fruit development which determines the final fruit size in Litchi chinensis. LcHMG2 is involved in the late stage of fruit development, in association with biosynthesis of isoprenoid compounds required for later cell enlargement) [Rui 2012]
Source tissue in Litchi chinensis: flower (unfertilized female flowers) [Rui 2012]; fruit (genes LcHMG1 and LcHMG2 exhibit distinct expression patterns during litchi fruit development. LcHMG1 expression is highest in the early stage of fruit development, correlated with the high level of cell division. Absolute levels of LcHMG1 expression vary among fruits of different pheno- or genotypes, with expression in large-fruited types reaching higher levels for longer duration compared to that in small-fruited types. LcHMG2 is most highly expressed in the late stage of fruit development, in association with biosynthesis of isoprenoid compounds required for later cell enlargement) [Rui 2012]; leaf [Rui 2012]; analysis of LcHMG1 and LcHMG2 expressions in various litchi tissues, developmental stages and genotypes, overview. Expression of LcHMG1 and LcHMG2 is universally detected in all the tissues analyzed, including unfertilized female flowers, fruit tissues, leaves, shoots, and roots but their expression level appears to vary from tissue to tissue, with the highest expression found in the young pericarp (39 DAA) and the lowest in the aged seed. High level of expression in young tissues compared to aged tissues for a given organ except root [Rui 2012]; pericarp (young) [Rui 2012]; root [Rui 2012]; seed [Rui 2012]; shoot [Rui 2012]
Cloning in Litchi chinensis: genes LcHMG1 and LcHMG2, DNA and amino acid sequence determination and analysis, real-time quantitative RT-PCR expression analysis [Rui 2012]
Names used in Litchi chinensis: 3-hydroxy-3-methylglutaryl coenzyme A reductase 1 [Rui 2012]; HMG1 [Rui 2012]; HMG2 [Rui 2012]

Protein in Vitis vinifera: cultivar Kyoho [Zheng 2020]
Natural substrates and products in Vitis vinifera: (S)-3-hydroxy-3-methylglutaryl-CoA + 2 NADPH + 2 H+ -> (R)-mevalonate + CoA + 2 NADP+ [Zheng 2020]
Function in Vitis vinifera: malfunction (inhibition of enzyme expression promotes the accumulation of anthocyanins and fruit coloration) [Zheng 2020]; physiological function (brassinosteroids inhibit enzyme activity and cooperate with the enzyme to regulate the formation of color, aroma, and other quality characteristics in fruits) [Zheng 2020]
Source tissue in Vitis vinifera: bud [Zheng 2020]; flower [Zheng 2020]; fruit [Zheng 2020]; leaf [Zheng 2020]; root [Zheng 2020]; stem [Zheng 2020]; tendril [Zheng 2020]
Cloning in Vitis vinifera: isoform HMGR3 is expressed in strawberry [Zheng 2020]
Names used in Vitis vinifera: 3-hydroxy-3-methylglutaryl CoA reductase [Zheng 2020]; HMGR1 (isoform) [Zheng 2020]; HMGR2 (isoform) [Zheng 2020]; HMGR3 (isoform) [Zheng 2020]

References:
[Vaupotic 2007] Vaupotic, T.; Plemenitas, A. Osmoadaptation-dependent activity of microsomal HMG-CoA reductase in the extremely halotolerant black yeast Hortaea werneckii is regulated by ubiquitination (2007), FEBS Lett., 581, 3391-3395.
[Vaupotic 2008] Vaupotic, T.; Veranic, P.; Petrovic, U.; Gunde-Cimerman, N.; Plemenitas, A. HMG-CoA reductase is regulated by environmental salinity and its activity is essential for halotolerance in halophilic fungi (2008), Stud. Mycol., 61, 61-66.
[Rui 2012] Rui, X.; Caiqin, L.; Wangjin, L.; Juan, D.; Zehuai, W.; Jianguo, L. 3-Hydroxy-3-methylglutaryl coenzyme A reductase 1 (HMG1) is highly associated with the cell division during the early stage of fruit development which determines the final fruit size in Litchi chinensis (2012), Gene, 498, 28-35.
[Campos 2014] Campos, N.; Arro, M.; Ferrer, A.; Boronat, A. Determination of 3-hydroxy-3-methylglutaryl CoA reductase activity in plants (2014), Methods Mol. Biol., 1153, 21-40.
[Gu 2015] Gu, W.; Geng, C.; Xue, W.; Wu, Q.; Chao, J.; Xu, F.; Sun, H.; Jiang, L.; Han, Y.; Zhang, S. Characterization and function of the 3-hydroxy-3-methylglutaryl-CoA reductase gene in Alisma orientale (Sam.) Juz. and its relationship with protostane triterpene production (2015), Plant Physiol. Biochem., 97, 378-389.
[Zheng 2020] Zheng, T.; Dong, T.; Haider, M.S.; Jin, H.; Jia, H.; Fang, J. Brassinosteroid regulates 3-hydroxy-3-methylglutaryl CoA reductase to promote grape fruit development (2020), J. Agric. Food Chem., 68, 11987-11996 .
[Rao 2019] Rao, S.; Meng, X.; Liao, Y.; Yu, T.; Cao, J.; Tan, J.; Xu, F.; Cheng, S. Characterization and functional analysis of two novel 3-hydroxy-3-methylglutaryl-coenzyme A reductase genes (GbHMGR2 and GbHMGR3) from Ginkgo biloba (2019), Sci. Rep., 9, 14109 .